4-octylphenol
Homo sapiens, Comparative Toxicogenomics Database, MeSH C080417

4-octylphenol results in decreased expression of mRNA:
- CDO1, PAPSS1, PAPSS2, SUOX (PMID 16223563)
- CXCL8, IL6, MALAT1, NEAT1 (PMID 37207816)

4-octylphenol results in increased expression of protein:
- CD86, ICAM1, IL1A (PMID 37207816)
- FOS, SKIL (PMID 24308608)
- KMT2A, WDR5 (PMID 20056579)

4-octylphenol results in increased expression of mRNA:
- B4GALT1, EEIG1, PDZK1 (PMID 14605097)
- FOS (PMID 24308608)

4-octylphenol binds to protein:
- ESR1, ESR2 (PMID 19913605)
- SHBG (PMID 25349334)

4-octylphenol results in increased activity of protein:
- ESR1 (PMID 18028983)
- NR1I3 (PMID 28927721)

4-octylphenol results in increased secretion of protein:
- CXCL8 (PMID 37207816)

4-octylphenol results in decreased activity of protein:
- HSD11B2 (PMID 16184081)

4-octylphenol results in decreased expression of:
- IL10 (PMID 20056579)

4-octylphenol affects the activity of protein:
- NR1I2 (PMID 20024649)

4-octylphenol results in increased expression of:
- TNF (PMID 20056579)

Interactions in context:
- 4-octylphenol inhibits the reaction [Dihydrotestosterone results in increased activity of AR protein] (PMID 16169144)
- 4-octylphenol inhibits the reaction [Acetylcholine affects the activity of [CHRNA3 protein binds to CHRNB4 protein]] (PMID 11711029)
- 4-octylphenol inhibits the reaction [Acetylcholine affects the activity of [CHRNA4 protein binds to CHRNB2 protein]] (PMID 11711029)
- [4-octylphenol co-treated with ESR1 protein] results in increased expression of LTF mRNA (PMID 21783566)
- [4-octylphenol co-treated with ESR2 protein] results in increased expression of LTF mRNA (PMID 21783566)
- 4-octylphenol affects the reaction [HRAS protein results in increased susceptibility to 9,10-Dimethyl-1,2-benzanthracene] (PMID 12117780)
- 4-octylphenol promotes the reaction [Lipopolysaccharides results in increased expression of ICAM1 protein] (PMID 37207816)
- 4-octylphenol results in decreased expression of and results in decreased secretion of IL10 protein (PMID 24039973)
- 4-octylphenol inhibits the reaction [IYD protein results in increased metabolism of Monoiodotyrosine] (PMID 33352258)
- 4-octylphenol binds to and results in decreased activity of NR1I3 protein alternative form (PMID 20869355)
- SULT1A1 protein results in increased metabolism of 4-octylphenol (PMID 10623578)
- SULT1A3 protein results in increased metabolism of 4-octylphenol (PMID 10623578)
- SULT1B1 protein results in increased metabolism of 4-octylphenol (PMID 10623578)
- SULT2A1 protein results in increased metabolism of 4-octylphenol (PMID 10623578)
- 4-octylphenol results in increased expression of and results in increased secretion of TNF protein (PMID 24039973)
- anacardic acid inhibits the reaction [4-octylphenol results in increased expression of and results in increased secretion of TNF protein] (PMID 24039973)
